Organism: Drosophila melanogaster

Ligands in cell-cell communication lists:
CCHa1 (Neuropeptide CCHamide-1): listed by FlyPhoneDB2; other; high rank; annotation

Receptor: CCHa1-R
Protein name: Neuropeptide CCHamide-1 receptor